Caption: Schematic of major components in the Notch signaling pathway and Mib domain organization. (a) Notch signaling initiates upon transcellular engagement of a Notch ligand with a Notch receptor, and relies on ubiquitin-dependent internalization of the ligand. In vertebrates, ubiquitination is dependent on the E3 ligase Mind bomb 1 (Mib1). Transcellular delivery of force is thought to expose a site (S2) within the Notch negative regulatory region (NRR) for cleavage by ADAM-family metalloproteases. S2 cleavage is followed by cleavage at site S3 by gamma secretase, leading to release and entry of of the intracellular Notch (ICN) domain into the nucleus. Within the nucleus, ICN forms a ternary transcriptional complex with CSL and MAML to regulate target gene expression. (b) Domain organization of Mib1 highlighting the MZM, REP, ANK, and RNG regions of the protein. The MZM domain contains two Mib-Herc2 domains (blue and yellow) flanking a ZZ Zinc finger (green). The REP domain contains two tandem “Mib repeat” elements (orange and red). The ANK domain is composed of nine ankyrin-type repeats (light green), and the C-terminal RNG domain is composed of three RING elements (cyan).
Paper: Structure and Function of the Mind bomb E3 ligase in the context of Notch Signal Transduction. Bingqian Guo, et al. Curr Opin Struct Biol. ;41:38-45. PMC5143217, F1
Pathway figure: Schematic of major components in the Notch signaling pathway and Mib domain organization
